Reaction: 18-hydroxycorticosterone (MNXM1519) + H(+) (MNXM1) + O2 (MNXM735438) + NADPH (MNXM738702) = NADP(+) (MNXM5) + aldosterone (MNXM728835) + 2 H2O (WATER)
Mass and charge balanced.

The same reaction in each source database:
- BiGG: 2 H2O H2O + Nicotinamide adenine dinucleotide phosphate + Aldstrn c = H+ + Nicotinamide adenine dinucleotide phosphate - reduced + O2 O2 + 18-Hydroxycorticosterone
- ModelSEED: NADPH + O2 + H+ + 18-Hydroxycorticosterone = 2 H2O + NADP + Aldosterone
- VMH: O2 + h + Nicotinamide adenine dinucleotide phosphate - reduced + 18-Hydroxycorticosterone => 2 Water + Nicotinamide adenine dinucleotide phosphate + aldosterone

Names: Corticosterone 18-Monooxygenase; 18-hydroxycorticosterone 18-methyl oxidase; RXN66-361.c; corticosterone 18-monooxygenase
EC numbers: 1.14.15.5 (corticosterone 18-monooxygenase)
Source identifiers: BiGG HMR_2011, ModelSEED rxn26990, VMH HMR_2011
MetaNetX MNXR177943
